Paper: PMC9608606
Pathway figure: Advances in Fungal Phenaloenones—Natural Metabolites with Great Promise: Biosynthesis, Bioactivities, and an In Silico Evaluation of Their Potential as Human Glucose Transporter 1 Inhibitors
